Human stefin B: from its structure, folding, and aggregation to its function in health and disease
Human stefin B: from its structure, folding, and aggregation to its function in health and disease. Eva Žerovnik. Front Mol Neurosci. 2022;15:1009976. PMC9634419, F4

The signaling pathways connected to autophagy. The phosphatidylinositol signaling pathway is regulated by Class I phosphoinositide 3-kinases (PI3Ks), and PI3Ks are linked to an extraordinarily diverse group of cellular functions through regulation of the Akt/TSC1-TSC2/mTOR pathway. The Disrupted in Schizophrenia 1 (DISC1) gene negatively regulates both glycogen synthase kinase-3 beta (GSK3β) and Akt. Wnt signaling activation is mediated through the binding of a Wnt-protein ligand to a frizzled family receptor, which passes the biological signal to disheveled (Dsh). Dsh negatively regulates GSK3β, which alternatively inhibits β-catenin, one of the central proteins of the Wnt signaling pathway. Reproduced from Polajnar and Žerovnik ().

Candidate Homo sapiens genes, from OCR of the figure and alias matching: DISC1, MTOR, GSK3B, CTNNB1
Candidate Mus musculus genes, from OCR of the figure and alias matching: Disc1, Mtor, Gsk3b, Ctnnb1
